MNXR117286: 2-hydroxyethylphosphonate 1-hydroxylase

Reaction: 2-oxoglutarate (MNXM1368744) + 2-hydroxyethylphosphonate (MNXM2067) + O2 (MNXM735438) = CO2 (MNXM13) + succinate (MNXM25) + 1,2-dihydroxyethylphosphonate (MNXM9530)
Mass and charge balanced.
Compounds:
- 2-oxoglutarate (MNXM1368744; chebi:16810), C5H4O5, charge -2, SMILES O=C([O-])CCC(=O)C(=O)[O-]
- 2-hydroxyethylphosphonate (MNXM2067; chebi:60991), C2H6O4P, charge -1, SMILES O=P([O-])(O)CCO
- O2 (MNXM735438; chebi:15379), O2, charge 0, SMILES O=O
- CO2 (MNXM13; chebi:16526), CO2, charge 0, SMILES O=C=O
- succinate (MNXM25; chebi:30031), C4H4O4, charge -2, SMILES O=C([O-])CCC(=O)[O-]
- 1,2-dihydroxyethylphosphonate (MNXM9530; metacycM:CPD-12968), C2H6O5P, charge -1, SMILES O=P([O-])(O)C(O)CO
EC numbers: 1.14.11; 1.14.11.-

The same reaction in each source database:
- MetaCyc RXN-12008: 2-hydroxyethylphosphonate + 2-oxoglutarate + dioxygen => 1,2-dihydroxyethylphosphonate + succinate + CO2
- ModelSEED rxn22310 (2-hydroxyethylphosphonate 1-hydroxylase; RXN-12008.c): O2 + 2-Oxoglutarate + 2-Hydroxyethylphosphonate = CO2 + Succinate + 1,2-dihydroxyethylphosphonate
